Left side:
- 1,2-di-(9Z)-octadecenoyl-3-hexadecanoyl-sn-glycerol [1,2-dioleoyl-3-palmitoyl-sn-glycerol]: CHEBI:75583; formula C55H102O6, charge 0; SMILES CCCCCCCC/C=C\CCCCCCCC(=O)OC[C@H](COC(=O)CCCCCCCCCCCCCCC)OC(=O)CCCCCCC/C=C\CCCCCCCC
- H2O [water]: CHEBI:15377; formula H2O, charge 0; SMILES O
Right side:
- 1-(9Z)-octadecenoyl-3-hexadecanoyl-sn-glycerol [1-oleoyl-3-palmitoyl-sn-glycerol]: CHEBI:75867; formula C37H70O5, charge 0; SMILES CCCCCCCC/C=C\CCCCCCCC(=O)OC[C@@H](O)COC(=O)CCCCCCCCCCCCCCC
- (9Z)-octadecenoate [oleate]: CHEBI:30823; formula C18H33O2, charge -1; SMILES CCCCCCCC/C=C\CCCCCCCC(=O)[O-]
- H(+) [hydron]: CHEBI:15378; formula H, charge 1; SMILES [H+]
Reaction SMILES (left to right): CCCCCCCC/C=C\CCCCCCCC(=O)OC[C@H](COC(=O)CCCCCCCCCCCCCCC)OC(=O)CCCCCCC/C=C\CCCCCCCC.[H]O[H]>>CCCCCCCC/C=C\CCCCCCCC(=O)OC[C@@H](O)COC(=O)CCCCCCCCCCCCCCC.CCCCCCCC/C=C\CCCCCCCC(=O)[O-].[H+]
Status: approved, chemically balanced.

Enzymes curated in Swiss-Prot (4 proteins, 4 organisms):
- Mus musculus (Mouse): Pnpla2, Patatin-like phospholipase domain-containing protein 2 (Q8BJ56; physiological direction left-to-right; experimental; PMID:23066022)
- Bos taurus (Bovine): PNPLA2, Patatin-like phospholipase domain-containing protein 2 (Q2KI18; physiological direction left-to-right; by similarity)
- Homo sapiens (Human): PNPLA2, Patatin-like phospholipase domain-containing protein 2 (Q96AD5; physiological direction left-to-right; by similarity)
- Rattus norvegicus (Rat): Pnpla2, Patatin-like phospholipase domain-containing protein 2 (P0C548; physiological direction left-to-right; by similarity)

Literature: PMID:23066022

These participants make up RHEA:38423: 1,2-di-(9Z)-octadecenoyl-3-hexadecanoyl-sn-glycerol + H2O = 1-(9Z)-octadecenoyl-3-hexadecanoyl-sn-glycerol + (9Z)-octadecenoate + H(+)
Gene Ontology function: GO:0004806 triacylglycerol lipase activity
Specific form of: a triacyl-sn-glycerol + H2O = a 1,3-diacyl-sn-glycerol + a fatty acid + H(+) (RHEA:43732)
